Equation: 3-O-(beta-D-xylosyl)-L-seryl-[protein] + UDP-alpha-D-galactose = 3-O-(beta-D-galactosyl-(1->4)-beta-D-xylosyl)-L-seryl-[protein] + UDP + H(+)
Left side:
- 3-O-(beta-D-xylosyl)-L-seryl-[protein]: GENERIC:12567; reactive part O(3)-(beta-D-xylosyl)-L-serine residue (CHEBI:132085)
- UDP-alpha-D-galactose [UDP-α-D-galactose(2−)]: CHEBI:66914; formula C15H22N2O17P2, charge -2; SMILES O=c1ccn([C@@H]2O[C@H](COP(=O)([O-])OP(=O)([O-])O[C@H]3O[C@H](CO)[C@H](O)[C@H](O)[C@H]3O)[C@@H](O)[C@H]2O)c(=O)[nH]1
Right side:
- 3-O-(beta-D-galactosyl-(1->4)-beta-D-xylosyl)-L-seryl-[protein]: GENERIC:12570; reactive part O(3)-(4-beta-D-galactosyl-beta-D-xylosyl)-L-serine residue (CHEBI:132088)
- UDP [UDP(3−)]: CHEBI:58223; formula C9H11N2O12P2, charge -3; SMILES O=c1ccn([C@@H]2O[C@H](COP(=O)([O-])OP(=O)([O-])[O-])[C@@H](O)[C@H]2O)c(=O)[nH]1
- H(+) [hydron]: CHEBI:15378; formula H, charge 1; SMILES [H+]
Reaction SMILES (left to right): *N[C@@H](CO[C@@H]1OC[C@@H](O)[C@H](O)[C@H]1O)C(*)=O.O=C1C=CN([C@@H]2O[C@H](COP(=O)([O-])OP(=O)([O-])O[C@H]3O[C@H](CO)[C@H](O)[C@H](O)[C@H]3O)[C@@H](O)[C@H]2O)C(=O)N1>>*N[C@@H](CO[C@@H]1OC[C@@H](O[C@@H]2O[C@H](CO)[C@H](O)[C@H](O)[C@H]2O)[C@H](O)[C@H]1O)C(*)=O.O=C1C=CN([C@@H]2O[C@H](COP(=O)([O-])OP(=O)([O-])[O-])[C@@H](O)[C@H]2O)C(=O)N1.[H+]
Status: approved, chemically balanced.

Enzymes curated in Swiss-Prot (4 proteins, 4 organisms):
- Caenorhabditis elegans: sqv-3 (P34548; experimental; PMID:11005858)
- Drosophila melanogaster (Fruit fly): beta4GalT7 (Q9VBZ9; experimental; PMID:12215432, PMID:12244071, PMID:12590131, PMID:20236943)
- Homo sapiens (Human): B4GALT7 (Q9UBV7; experimental; PMID:24052259)
- Mus musculus (Mouse): B4galt7 (Q8R087)

Literature: PMID:10438455, PMID:1150655

Enzyme classification: EC 2.4.1.133, xylosylprotein 4-beta-galactosyltransferase
Gene Ontology function: GO:0046525 xylosylprotein 4-beta-galactosyltransferase activity
Cross-references: MetaCyc 2.4.1.133-RXN; KEGG R05926
Rhea entry RHEA:15297.
